MNXR161938: Phospholipid: diacylglycerol acyltransferase (16:0/20:5(5Z,8Z,11Z,14Z,17Z)/18:3(6Z,9Z,12Z))

Reaction: 1,2-Diacyl-sn-glycerol(16:0/20:5(5Z,8Z,11Z,14Z,17Z)) + Phosphatidylcholine(20:5(5Z,8Z,11Z,14Z,17Z)/18:3(6Z,9Z,12Z)) = 1-20:5(5Z,8Z,11Z,14Z,17Z)-2-lysophosphatidylcholine + Triacylglycerol (16:0/20:5(5Z,8Z,11Z,14Z,17Z)/18:3(6Z,9Z,12Z))
Not balanced or not checked.
Compounds:
- 1,2-Diacyl-sn-glycerol(16:0/20:5(5Z,8Z,11Z,14Z,17Z)) (MNXM1091517; biggM:12dgr160205n3)
- Phosphatidylcholine(20:5(5Z,8Z,11Z,14Z,17Z)/18:3(6Z,9Z,12Z)) (MNXM1093801; biggM:pc205n3183n6)
- 1-20:5(5Z,8Z,11Z,14Z,17Z)-2-lysophosphatidylcholine (MNXM1091654; biggM:1agpc205)
- Triacylglycerol (16:0/20:5(5Z,8Z,11Z,14Z,17Z)/18:3(6Z,9Z,12Z)) (MNXM1094182; biggM:tag160205n3183n6)

The same reaction in each source database:
- BiGG PLDAGAT_PALM_EPA_GLNA_PC_7_c (Phospholipid: diacylglycerol acyltransferase (16:0/20:5(5Z,8Z,11Z,14Z,17Z)/18:3(6Z,9Z,12Z))): 1-20:5(5Z,8Z,11Z,14Z,17Z)-2-lysophosphatidylcholine + Triacylglycerol (16:0/20:5(5Z,8Z,11Z,14Z,17Z)/18:3(6Z,9Z,12Z)) = 1,2-Diacyl-sn-glycerol(16:0/20:5(5Z,8Z,11Z,14Z,17Z)) + Phosphatidylcholine(20:5(5Z,8Z,11Z,14Z,17Z)/18:3(6Z,9Z,12Z))
